Target: PUDP
Organism: Homo sapiens
Identifier: Q08623
Protein name: Pseudouridine-5'-phosphatase

Regulation collected from pathway and interaction resources:
AR (Androgen receptor) regulates transcription of PUDP [HTRIdb; PMID 20610535]
FOXP3 (Forkhead box protein P3) regulates transcription of PUDP [HTRIdb; PMID 20554955]

Intercellular roles and location: intracellular